Organism: Homo sapiens
Source: OmniPath curated transcription factor targets

Targets, with the resources that list them (2):
- MYCBP2 (MYC binding protein 2): CollecTRI, SIGNOR; PMID 32814769
- HECTD4 (HECT domain E3 ubiquitin protein ligase 4): CollecTRI, SIGNOR; PMID 32814769

Transcription factor: DOT1L (DOT1 like histone lysine methyltransferase)
